Mediator complex
Homo sapiens, CORUM

Functions: protein binding; nucleus; positive regulation of DNA-templated transcription; regulation of DNA-binding transcription factor activity
Purification: affinity chromatography technology
Reference: PMID 14576168

Subunits (27):
- MED7 (mediator complex subunit 7): Mediator of RNA polymerase II transcription subunit 7
- MED26 (mediator complex subunit 26): Mediator of RNA polymerase II transcription subunit 26
- MED15 (mediator complex subunit 15): Mediator of RNA polymerase II transcription subunit 15
- MED8 (mediator complex subunit 8): Mediator of RNA polymerase II transcription subunit 8
- MED19 (mediator complex subunit 19): Mediator of RNA polymerase II transcription subunit 19
- MED10 (mediator complex subunit 10): Mediator of RNA polymerase II transcription subunit 10
- MED11 (mediator complex subunit 11): Mediator of RNA polymerase II transcription subunit 11
- MED13L (mediator complex subunit 13L): Mediator of RNA polymerase II transcription subunit 13-like
- MED16 (mediator complex subunit 16): Mediator of RNA polymerase II transcription subunit 16
- MED20 (mediator complex subunit 20): Mediator of RNA polymerase II transcription subunit 20
- OPA1 (OPA1 mitochondrial dynamin like GTPase): Dynamin-like GTPase OPA1, mitochondrial
- MED23 (mediator complex subunit 23): Mediator of RNA polymerase II transcription subunit 23
- MED4 (mediator complex subunit 4): Mediator of RNA polymerase II transcription subunit 4
- MED18 (mediator complex subunit 18): Mediator of RNA polymerase II transcription subunit 18
- MED24 (mediator complex subunit 24): Mediator of RNA polymerase II transcription subunit 24
- MED25 (mediator complex subunit 25): Mediator of RNA polymerase II transcription subunit 25
- MED29 (mediator complex subunit 29): Mediator of RNA polymerase II transcription subunit 29
- MED31 (mediator complex subunit 31): Mediator of RNA polymerase II transcription subunit 31
- MED6 (mediator complex subunit 6): Mediator of RNA polymerase II transcription subunit 6
- MED21 (mediator complex subunit 21): Mediator of RNA polymerase II transcription subunit 21
- MED17 (mediator complex subunit 17): Mediator of RNA polymerase II transcription subunit 17
- MED22 (mediator complex subunit 22): Mediator of RNA polymerase II transcription subunit 22
- MED1 (mediator complex subunit 1): Mediator of RNA polymerase II transcription subunit 1
- MED13 (mediator complex subunit 13): Mediator of RNA polymerase II transcription subunit 13
- MED14 (mediator complex subunit 14): Mediator of RNA polymerase II transcription subunit 14
- MED30 (mediator complex subunit 30): Mediator of RNA polymerase II transcription subunit 30
- MED27 (mediator complex subunit 27): Mediator of RNA polymerase II transcription subunit 27
